Organism: Homo sapiens

Receptors in cell-cell communication lists:
CDH7 (Cadherin-7): listed by Baccin 2019 (via LIANA), CellTalkDB, Cellinker (via LIANA), LIANA consensus, LRdb, NicheNet v2, OmniPath ligrecextra, Ramilowski 2015, connectomeDB2020, iTALK; secreted ligand; literature supported; PMID 19200257
CDH19 (Cadherin-19): listed by LRdb, OmniPath ligrecextra, Ramilowski 2015, iTALK; putative
ITGA4 (Integrin alpha-4): listed by Cellinker (via LIANA), ConnectomeDB2025, LIANA consensus, NicheNet v2; PMID 16517605
ITGA5 (Integrin alpha-5): listed by Cellinker (via LIANA), ConnectomeDB2025, LIANA consensus, NicheNet v2; PMID 16517605
ITGB1 (Integrin beta-1): listed by Cellinker (via LIANA), ConnectomeDB2025, NicheNet v2; PMID 16517605
ITGA4+ITGB1: listed by LIANA consensus
ITGA5+ITGB1: listed by LIANA consensus

Ligand: MIA
Protein name: Melanoma-derived growth regulatory protein